MNXR178025: TRANS-RXN-172.ce

Reaction: Fe-siderophores [side 1] = Fe-siderophores [side 2]
Mass and charge balanced. Transport between compartments.

The same reaction in each source database:
- ModelSEED rxn27346 (TRANS-RXN-172.ce): Fe-siderophores [outside] = Fe-siderophores [inside]
